EC 1.18.1.2: ferredoxin-NADP+ reductase (BRENDA) (part 2 of 18)
Reaction: 2 reduced ferredoxin + NADP+ + H+ = 2 oxidized ferredoxin + NADPH

Protein (continued):
- cyanobacterium; Anabaena cylindrica, Trichormus variabilis, Nostoc sp., Nostoc sp. MAC, Arthrospira platensis, Arthrospira platensis IAM M-135 [Rowell 1981, Sancho 1988, Hutber 1978, Morsy 2008]
- expression in Nicotiana tabacum; Pisum sativum [Rodriguez 2007]
- gene fprA; Mycobacterium tuberculosis [Fischer 2002]
- gene yumC; Bacillus subtilis [Seo 2004]
- marine green algae; Bryopsis corticulans [Satoh 1981]
- multiple forms: FNR-I, FNR-II, FNR-III, FNR-IV; Anabaena sp., Anabaena sp. 7119 [Serrano 1986b]
- multiple isoenzymes; Pisum sativum [Dutton 1979]
- parasitic bacterium; Leptospira interrogans [Ceccarelli 2004]
- petH gene product; Anabaena sp. [Martinez-Julvez 1996]
- radish, var acanthiformis cultivar miyashige; Raphanus sativus [Morigasaki 1990]
- serovar Lai 56601; Leptospira interrogans [Soldano 2014]
- single copy FNR; Cryptosporidium parvum, Cryptosporidium parvum IOWA-1 [Lei 2010]
- spinach, multiple forms; Spinacia oleracea [Zanetti 1980b]
- strain 7119; cyanobacterium [Melamed-Harel 1985]
- strain PCC 7002, gene petH; Synechococcus sp. [Gomez-Lojero 2003]
- strain PCC 7119; Anabaena sp. [Tejero 2007]
- thermophilic blue-green algae; Synechococcus sp. [Koike 1980]
- two LFNR isoforms, LFNR1 and LFNR2; Arabidopsis thaliana [Benz 2010]
- wild type and mutants; Pseudomonas putida, Pseudomonas putida KT 2240 [Yeom 2009a]
- wild type and mutants fprA (lacking FprA) and fprB (lacking FprB); Pseudomonas putida, Pseudomonas putida KT 2240 [Yeom 2009b]
- xanthophycean algae; Bumilleriopsis filiformis [Bookjans 1979b]
- A0A166IXY4; Pseudomonas putida, Pseudomonas putida NBRC 14164 [Yeom 2012]
- CHLRE_11g476750v5 (A8J6Y8); Chlamydomonas reinhardtii [Yacoby 2011]
- CT1512 (Q8KCB2); Chlorobaculum tepidum, Chlorobaculum tepidum ATCC 49652, Chlorobaculum tepidum DSM 12025 [Seo 2016, Ittarat 2021]
- FNR (A0ZSY5) (red alga); Cyanidium caldarium, Cyanidium caldarium RK-1 [Morsy 2008]
- FNR (C6KT68); Plasmodium falciparum [Milani 2007, Crobu 2009, Balconi 2009, Nemeikaite-Ceniene 2020]
- fnr (Q8RVZ8), fnr (Q8RVZ9); Triticum aestivum [Grzyb 2008]
- fnr (Q8RVZ8), fnr (Q8RVZ9) (fnr (Q8RVZ8): isozyme FNRI with subforms pFNRISKKQ and pFNRIKKVS; four photosynthetic pFNR protein isoforms; fnr (Q8RVZ9): isozyme FNRII with subforms pFNRIIISKK and pFNRIIKKQD; four photosynthetic pFNR protein isoforms); Triticum aestivum, Triticum aestivum Paragon [Moolna 2010]
- fnr (Q8RVZ8), fnr (Q8RVZ9) (fnr (Q8RVZ8): isozyme FNRI; isozyme FNRI, gene FNRI or FNR-B; fnr (Q8RVZ9): isozyme FNRII; isozyme FNRII, gene FNRII); Triticum aestivum [Mulo 2010]
- fnr (Q9M4D2) (paprika); Capsicum annuum [Dorowski 2001]
- FNR1 (F4JZ46), LFNR2 (Q8W493) (FNR1 (F4JZ46): isozyme FNRII; plastidic isozyme FNRII, gene FNR1; LFNR2 (Q8W493): isozyme FNRI; plastidic isozyme FNRI, gene FNR2); Arabidopsis thaliana [Mulo 2010]
- FNRL (Q9XI55) (ecotype Col-0); Arabidopsis thaliana [Koskela 2018]
- fpr (P28861); Escherichia coli [Takeda 2010, Musumeci 2011, Yan 2015]
- fpr (P28861) (enzyme catalyzes reactions of both EC 1.18.1.2 and EC 1.19.1.1); Escherichia coli [Bianchi 1995, Krapp 2002]
- fpr (P28861) (fpr (P28861): enzyme catalyzes reactions of both EC 1.18.1.2 and EC 1.19.1.1); Escherichia coli [Wan 2002]
- fpr (Q0VTC7); Alcanivorax borkumensis, Alcanivorax borkumensis SK2 [Teimoori 2012]
- fpr (Q9L6V3); Rhodobacter capsulatus, Rhodobacter capsulatus 37b4 [Bittel 2003, Valle 2015]
- fpr (Q9L6V3) (enzyme catalyzes reactions of both EC 1.18.1.2 and EC 1.19.1.1); Rhodobacter capsulatus [Bortolotti 2009, Bortolotti 2014]
- L-FNRI (Q9SLP6); Zea mays [Mulo 2017]
- L-FNRI (Q9SLP6) (L-FNRI (Q9SLP6): isozyme FNRI; isozyme FNRI, gene L-FNRI or FNR1; L-FNRI (Q9SLP6): isozyme FNRII; isozyme FNRII, gene L-FNRII or FNR2); Zea mays [Mulo 2010]
- LA_4327 (Q8EY89); Leptospira interrogans, Leptospira interrogans 56601 [Nascimento 2007, Catalano-Dupuy 2011]
- LFNR1 (Q0DF89), LFNR2 (Q6ZFJ3) (LFNR1 (Q0DF89): isoform LFNR2; LFNR2 (Q6ZFJ3): isoform LFNR1); Oryza sativa Japonica Group [Higuchi-Takeuchi 2011]
- LFNR2 (Q8W493), LFNR1 (Q9FKW6) (LFNR2 (Q8W493): ecotype Columbia; LFNR1 (Q9FKW6): ecotype Columbia); Arabidopsis thaliana [Lintala 2007]
- LFNR2 (Q8W493), LFNR1 (Q9FKW6) (LFNR2 (Q8W493): wild type and T-DNA insertion line fnr1 (lacking FNR1) and RNAi line fnr2 (lacking FNR2); LFNR1 (Q9FKW6): wild type and T-DNA insertion line fnr1 (lacking FNR1) and RNAi line fnr2 (lacking FNR2)); Arabidopsis thaliana [Lintala 2009]
- PETH (P00455); Spinacia oleracea [Aliverti 2001]
- PETH (P00455) (2 FNR isozymes); Spinacia oleracea [Szymanska 2010]
- PETH (P10933); Pisum sativum [Musumeci 2011]
- petH (P21890); Anabaena sp., Nostoc sp., Nostoc sp. ATCC 29151, Nostoc sp. PCC 7119 [Nogues 2004, Tejero 2003, Medina 2008, Giro 2011, Medina 1992, Mulo 2017]
- petH (P21890) (PCC 7119); Anabaena sp. [Peregrina 2009]
- petH (P21890) (enzyme catalyzes reactions of both EC 1.18.1.2 and EC 1.19.1.1); Nostoc sp., Nostoc sp. ATCC 29151 [Saen-Oon 2015]
- PETH (P53991); Chlamydomonas reinhardtii [Terauchi 2009]
- petH (Q44549); Trichormus variabilis [Alcantara-Sanchez 2017]
- petH (Q55318); Synechocystis sp., Synechocystis sp. PCC 6803 [Sato 2011, Omairi-Nasser 2011, Grzyb 2018, Alcantara-Sanchez 2017]
- petH (Q55318) (strain PCC6803, two isoforms of enzyme, produced from the same gene via an internal ribosome entry site within the ORF. Isoform FNRS specifically accumulates under heterotrophic conditions, isoform FNRL contains an N-terminal domain that allows its association with the phycobilisome); Synechocystis sp. [Thomas 2006]
- petH (Q93RE3) (i.e. Thermosynechococcus elongatus, single copy gene petH); Synechococcus elongatus [Nakajima 2002]
- PFC_09030 (I6TYZ3); Pyrococcus furiosus, Pyrococcus furiosus COM1 [Nguyen 2017]
- Q8MTY0 (induction by treatment of worms with reactive oxygen species generating compounds); Schistosoma mansoni [Girardini 2005]
- Q8PMH0 (pv. citri); Xanthomonas axonopodis [Tondo 2011]
- RFNR1 (Q9M0V6), RFNR2 (Q9S9P8) (RFNR1 (Q9M0V6): isozyme RFNR1; RFNR2 (Q9S9P8): isozyme RFNR2); Arabidopsis thaliana, Arabidopsis thaliana Col-0 [Grabsztunowicz 2021]
- STK_21330 (Q96YN9); Sulfurisphaera tokodaii, Sulfurisphaera tokodaii 7 [Yan 2014]
- yumC (O05268); Bacillus subtilis, Bacillus subtilis 168 [Seo 2015b, Ittarat 2021]
- yumC (O05268) (enzyme catalyzes reactions of both EC 1.18.1.2 and EC 1.19.1.1); Bacillus subtilis, Bacillus subtilis 168 [Seo 2015a]
- yumC (O05268) (gene yumC); Bacillus subtilis [Komori 2010b]
- yumC (O05268), nos (O34453); Bacillus subtilis subsp. subtilis, Bacillus subtilis subsp. subtilis 168 [Holden 2014]
- ZEAMMB73_Zm00001d034345 (B4G043); Zea mays [Shinohara 2017]

Reaction and mechanism:
- 2 reduced ferredoxin + NADP+ + H+ = 2 oxidized ferredoxin + NADPH (FNR is able to transfer electrons between one-electron carriers, ferredoxin or flavodoxin, and two-electron carriers, NADP+ and NADPH, involving its redox cofactor FAD, involvement of Glu312 in the FNR catalytic mechanism not only as a proton donor but also as a key residue for stabilizing and destabilizing reaction intermediates, reaction mechanism and catalytic cycle, overview); Zea mays [Dumit 2010]
- 2 reduced ferredoxin + NADP+ + H+ = 2 oxidized ferredoxin + NADPH (Glu139 is essential for interaction with the substrate steering ferredoxin, flavodoxin and NADP+/NADPH in appropriate position for docking, Glu139 is not involved in binding); Anabaena sp. [Faro 2002]
- 2 reduced ferredoxin + NADP+ + H+ = 2 oxidized ferredoxin + NADPH (a hydride transfer reaction with NAD(P)H and two separate one-electron transfer reactions with ferredoxin are generally involved in te reaction process); Bacillus subtilis [Seo 2015b]
- 2 reduced ferredoxin + NADP+ + H+ = 2 oxidized ferredoxin + NADPH (active site structure of the plant-type enzyme, reaction mechanism); Cyanobacteria [Carrillo 2003]
- 2 reduced ferredoxin + NADP+ + H+ = 2 oxidized ferredoxin + NADPH (active site structure, ping pong reaction mechanism); Spinacia oleracea [Carrillo 2003]
- 2 reduced ferredoxin + NADP+ + H+ = 2 oxidized ferredoxin + NADPH (active site structure, reaction mechanism); Pisum sativum, Zea mays, Capsicum annuum [Carrillo 2003]
- 2 reduced ferredoxin + NADP+ + H+ = 2 oxidized ferredoxin + NADPH (catalytic mechanism); Spinacia oleracea [Batie 1984a]
- 2 reduced ferredoxin + NADP+ + H+ = 2 oxidized ferredoxin + NADPH (catalytic mechanism of forward and reverse reactions); Cyanophora paradoxa, Chlamydomonas reinhardtii, Escherichia coli, Spinacia oleracea, Rhodobacter capsulatus, Azotobacter vinelandii, Anabaena sp., Leptospira interrogans [Ceccarelli 2004]
- 2 reduced ferredoxin + NADP+ + H+ = 2 oxidized ferredoxin + NADPH (catalytic mechanism, initiated by reduction of FAD cofactor by obligatory one-electron carriers ferredoxin or flavodoxin in presence of NADP+, the enzymes' C-terminal tyrosine residue is involved modulating the enzyme affinity for NADP+/NADPH); Pisum sativum, Anabaena sp. [Nogues 2004]
- 2 reduced ferredoxin + NADP+ + H+ = 2 oxidized ferredoxin + NADPH (hydride exchange occurs at 30-150 per s being not limiting for enzyme activity. Electron transfer to flavodoxin proceeds at 2.7 per s, in the range of steady-state catalysis, supporting that flavodoxin oscillates between the semiquinone and fully reduced states when enzyme operates in vivo); Rhodobacter capsulatus [Nogues 2005]
- 2 reduced ferredoxin + NADP+ + H+ = 2 oxidized ferredoxin + NADPH (hydride transfer between Anabaena FNR and NADP+/H occurs through formation of two charge transfer complexes. FNR and NADP+/H conformations and orientation during the enzyme:coenzyme interaction is critical during formation of charge transfer complexes, which are necessary for an efficient hydride transfer); Anabaena sp. [Tejero 2007]
- 2 reduced ferredoxin + NADP+ + H+ = 2 oxidized ferredoxin + NADPH (mechanism of FAD-based electron bifurcation, overview); Thermotoga maritima [Demmer 2015]
- 2 reduced ferredoxin + NADP+ + H+ = 2 oxidized ferredoxin + NADPH (mechanism of coenzyme recognition and binding); Anabaena sp. [Hermoso 2002]
- 2 reduced ferredoxin + NADP+ + H+ = 2 oxidized ferredoxin + NADPH (ping pong bi bi mechanism); Spinacia oleracea [Aliverti 2004]
- 2 reduced ferredoxin + NADP+ + H+ = 2 oxidized ferredoxin + NADPH (positively charged residues K83 and K89 are required for catalytic activity, methylation of K83, K89, and K135 is required for optimal enzyme activity); Chlamydomonas reinhardtii [Decottignies 2003]
- 2 reduced ferredoxin + NADP+ + H+ = 2 oxidized ferredoxin + NADPH (reaction and substrate binding mechanism, in vivo catalytic cycle); Spinacia oleracea, Pisum sativum, Zea mays, Capsicum annuum, Trichormus variabilis [Karplus 2004]
- 2 reduced ferredoxin + NADP+ + H+ = 2 oxidized ferredoxin + NADPH (reaction mechanism); Escherichia coli, Rhodobacter capsulatus, Azotobacter vinelandii [Wan 2002, Carrillo 2003]
- 2 reduced ferredoxin + NADP+ + H+ = 2 oxidized ferredoxin + NADPH (reaction mechanism via semiquinone intermediate and radical formation); Escherichia coli, Azotobacter vinelandii [Medina 2004]
- 2 reduced ferredoxin + NADP+ + H+ = 2 oxidized ferredoxin + NADPH (reaction mechanism via semiquinone intermediate and radical formation, enzyme-substrate interactions, overview); Spinacia oleracea, Anabaena sp. [Medina 2004]
- 2 reduced ferredoxin + NADP+ + H+ = 2 oxidized ferredoxin + NADPH (reaction mechanism, interaction and electron transfer); Anabaena sp. [Carrillo 2003]
- 2 reduced ferredoxin + NADP+ + H+ = 2 oxidized ferredoxin + NADPH (reaction mechanism, substrate recognition mechanism); Escherichia coli [Carrillo 2003]
- 2 reduced ferredoxin + NADP+ + H+ = 2 oxidized ferredoxin + NADPH (the overall reaction can be separated into a hydride-transfer step between NADP(H) and FAD, and an electron-exchange reaction between FAD and the electron-carrier protein partner); Rhodobacter capsulatus [Valle 2015]
- 2 reduced ferredoxin + NADP+ + H+ = 2 oxidized ferredoxin + NADPH coenzyme recognition and reaction mechanism; Anabaena sp. [Tejero 2003]
- 2 reduced ferredoxin + NADP+ + H+ = 2 oxidized ferredoxin + NADPH interaction between ferredoxin and ferredoxin-NADP+ reductase; Spinacia oleracea [Zanetti 1988]

References:
[Koike 1980] Koike, H.; Katoh, S. Thermal properties of NADP:ferredoxin oxidoreductase and ferredoxin isolated from a thermophilic blue-green alga (1980), Photosynth. Res., 1, 163-170.
[Satoh 1981] Satoh, K. Fluorescence induction and activity of ferredoxin-NADP+ reductase in Bryopsis chloroplasts (1981), Biochim. Biophys. Acta, 638, 327-333.
[Rowell 1981] Rowell, P.; Diez, J.; Apte, S.K.; Stewart, W.D.P. Molecular heterogeneity of ferredoxin:NADP+ oxidoreductase from the cyanobacterium Anabaena cylindrica (1981), Biochim. Biophys. Acta, 657, 507-516.
[Dutton 1979] Dutton, J.E.; Rogers, L.J. Multiple isoenzymes of ferredoxin-nicotinamide-adenine dinucleotide phosphate (oxidized) reductase from Pisum sativum (1979), Biochem. Soc. Trans., 7, 1262-1264.
[Morigasaki 1990] Morigasaki, S.; Takata, K.; Suzuki, T.; Wada, K. Purification and characterization of a ferredoxin-NADP+ oxidoreductase-like enzyme from radish root tissues (1990), Plant Physiol., 93, 896-901.
[Zanetti 1988] Zanetti, G.; Morelli, D.; Ronchi, S.; Negri, A.; Aliverti, A.; Curti, B. Structural studies on the interaction between ferredoxin and ferredoxin-NADP+ reductase (1988), Biochemistry, 27, 3753-3759.
[Sancho 1988] Sancho, J.; Peleato, M.L.; Gomez-Moreno, C.; Edmondson, D.E. Purification and properties of ferredoxin-NADP+ oxidoreductase from the nitrogen-fixing cyanobacteria Anabaena variabilis (1988), Arch. Biochem. Biophys., 260, 200-207.
[Serrano 1986b] Serrano, A. Characterization of cyanobacterial ferredoxin-NADP+ oxidoreductase molecular heterogeneity using chromatofocusing (1986), Anal. Biochem., 154, 441-448.
[Batie 1984a] Batie, C.J.; Kamin, H. Electron transfer by ferredoxin:NADP+ reductase. Rapid-reaction evidence for participation of a ternary complex (1984), J. Biol. Chem., 259, 11976-11985.
[Zanetti 1980b] Zanetti, G.; Curti, B. Ferredoxin-NADP+ oxidoreductase (1980), Methods Enzymol., 69, 250-255.
[Hutber 1978] Hutber, G.N.; Smith, A.J.; Rogers, L.J. Isolation of ferredoxin-nicotinamide-adenine dinucleotide phosphate (oxidized) reductase from a prokaryote (1978), Biochem. Soc. Trans., 6, 1214-1216.
[Melamed-Harel 1985] Melamed-Harel, H.; Tel-Or, E.; San Pietro, A. Effect of ferredoxin on the diaphorase activity of cyanobacterial ferredoxin-NADP reductase (1985), Plant Physiol., 77, 229-231.
[Bookjans 1979b] Bookjans, G.; B๖ger,P. Complex-forming properties of butanedione-modified ferredoxin-NADP+ reductase with NADP+ and ferredoxin (1979), Arch. Biochem. Biophys., 194, 387-393.
[Dorowski 2001] Dorowski, A.; Hofmann, A.; Steegborn, C.; Boicu, M.; Huber, R. Crystal structure of paprika ferredoxin-NADP+ reductase (2001), J. Biol. Chem., 276, 9253-9263.
[Aliverti 2001] Aliverti, A.; Faber, R.; Finnerty, C.M.; Ferioli, C.; Pandini, V.; Negri, A.; Karplus, P.A.; Zanetti, G. Biochemical and crystallographic characterization of ferredoxin-NADP+ reductase from nonphotosynthetic tissues (2001), Biochemistry, 40, 14501-14508.
[Martinez-Julvez 1996] Martinez-Julvez, M.; Hurley, J.K.; Tollin, G.; Gomez-Moreno, C.; Fillat M.F. Overexpression in E. coli of the complete petH gene product from Anabaena: purification and properties of a 49 kDa ferredoxin-NADP+ reductase (1996), Biochim. Biophys. Acta, 1297, 200-206.
[Wan 2002] Wan, J.T.; Jarrett, J.T. Electron acceptor specificity of ferredoxin (flavodoxin):NADP+ oxidoreductase from Escherichia coli (2002), Arch. Biochem. Biophys., 406, 116-126.
[Seo 2004] Seo, D.; Kamino, K.; Inoue, K.; Sakurai, H. Purification and characterization of ferredoxin-NADP+ reductase encoded by Bacillus subtilis yumC (2004), Arch. Microbiol., 182, 80-89.
[Gomez-Lojero 2003] Gomez-Lojero, C.; Perez-Gomez, B.; Shen, G.; Schluchter, W.M.; Bryant, D.A. Interaction of ferredoxin:NADP+ oxidoreductase with phycobilisomes and phycobilisome substructures of the cyanobacterium Synechococcus sp. strain PCC 7002 (2003), Biochemistry, 42, 13800-13811.
[Nogues 2004] Nogues, I.; Tejero, J.; Hurley, J.K.; Paladini, D.; Frago, S.; Tollin, G.; Mayhew, S.G.; Gomez-Moreno, C.; Ceccarelli, E.A.; Carrillo, N.; Medina, M. Role of the C-terminal tyrosine of ferredoxin-nicotinamide adenine dinucleotide phosphate reductase in the electron transfer processes with its protein partners ferredoxin and flavodoxin (2004), Biochemistry, 43, 6127-6137.
[Aliverti 2004] Aliverti, A.; Pandini, V.; Zanetti, G. Domain exchange between isoforms of ferredoxin-NADP+ reductase produces a functional enzyme (2004), Biochim. Biophys. Acta, 1696, 93-101.
[Ceccarelli 2004] Ceccarelli, E.A.; Arakaki, A.K.; Cortez, N.; Carrillo, N. Functional plasticity and catalytic efficiency in plant and bacterial ferredoxin-NADP(H) reductases (2004), Biochim. Biophys. Acta, 1698, 155-165.
[Fischer 2002] Fischer, F.; Raimondi, D.; Aliverti, A.; Zanetti, G. Mycobacterium tuberculosis FprA, a novel bacterial NADPH-ferredoxin reductase (2002), Eur. J. Biochem., 269, 3005-3013.
[Faro 2002] Faro, M.; Frago, S.; Mayoral, T.; Hermoso, J.A.; Sanz-Aparicio, J.; Gomez-Moreno, C.; Medina, M. Probing the role of glutamic acid 139 of Anabaena ferredoxin-NADP+ reductase in the interaction with substrates (2002), Eur. J. Biochem., 269, 4938-4947.
[Carrillo 2003] Carrillo, N.; Ceccarelli, E.A. Open questions in ferredoxin-NADP+ reductase catalytic mechanism (2003), Eur. J. Biochem., 270, 1900-1915.
[Bittel 2003] Bittel, C.; Tabares, L.C.; Armesto, M.; Carrillo, N.; Cortez, N. The oxidant-responsive diaphorase of Rhodobacter capsulatus is a ferredoxin (flavodoxin)-NADP(H) reductase (2003), FEBS Lett., 553, 408-412.
[Tejero 2003] Tejero, J.; Martinez-Julvez, M.; Mayoral, T.; Luquita, A.; Sanz-Aparicio, J.; Hermoso, J.A.; Hurley, J.K.; Tollin, G.; Gomez-Moreno, C.; Medina, M. Involvement of the pyrophosphate and the 2'-phosphate binding regions of ferredoxin-NADP+ reductase in coenzyme specificity (2003), J. Biol. Chem., 278, 49203-49214.
[Hermoso 2002] Hermoso, J.A.; Mayoral, T.; Faro, M.; Gomez-Moreno, C.; Sanz-Aparicio, J.; Medina, M. Mechanism of coenzyme recognition and binding revealed by crystal structure analysis of ferredoxin-NADP+ reductase complexed with NADP+ (2002), J. Mol. Biol., 319, 1133-1142.
[Medina 2004] Medina, M.; Gomez-Moreno, C. Interaction of ferredoxin-NADP+ reductase with its substrates: optimal interaction for efficient electron transfer (2004), Photosynth. Res., 79, 113-131.
[Karplus 2004] Karplus, P.A.; Faber, H.R. Structural aspects of plant ferredoxin: NADP(+) oxidoreductases (2004), Photosynth. Res., 81, 303-315.
[Nakajima 2002] Nakajima, M.; Sakamoto, T.; Wada, K. The complete purification and characterization of three forms of ferredoxin-NADP+ oxidoreductase from a thermophilic cyanobacterium Synechococcus elongatus (2002), Plant Cell Physiol., 43, 484-493.
[Decottignies 2003] Decottignies, P.; Flesch, V.; Gerard-Hirne, C.; Le Marechal, P. Role of positively charged residues in Chlamydomonas reinhardtii ferredoxin-NADP+-reductase (2003), Plant Physiol. Biochem., 41, 637-642.
[Tejero 2007] Tejero, J.; Peregrina, J.R.; Martinez-Julvez, M.; Gutierrez, A.; Gomez-Moreno, C.; Scrutton, N.S.; Medina, M. Catalytic mechanism of hydride transfer between NADP+/H and ferredoxin-NADP+ reductase from Anabaena PCC 7119 (2007), Arch. Biochem. Biophys., 459, 79-90.
[Nogues 2005] Nogues, I.; Perez-Dorado, I.; Frago, S.; Bittel, C.; Mayhew, S.G.; Gomez-Moreno, C.; Hermoso, J.A.; Medina, M.; Cortez, N.; Carrillo, N. The ferredoxin-NADP(H) reductase from Rhodobacter capsulatus: molecular structure and catalytic mechanism (2005), Biochemistry, 44, 11730-11740.
[Girardini 2005] Girardini, J.E.; Khayath, N.; Amirante, A.; Dissous, C.; Serra, E. Schistosoma mansoni: ferredoxin-NADP(H) oxidoreductase and the metabolism of reactive oxygen species (2005), Exp. Parasitol., 110, 157-161.
[Milani 2007] Milani, M.; Balconi, E.; Aliverti, A.; Mastrangelo, E.; Seeber, F.; Bolognesi, M.; Zanetti, G. Ferredoxin-NADP(+) reductase from Plasmodium falciparum undergoes NADP(+)-dependent dimerization and inactivation: functional and crystallographic analysis (2007), J. Mol. Biol., 367, 501-513.
[Rodriguez 2007] Rodriguez, R.E.; Lodeyro, A.; Poli, H.O.; Zurbriggen, M.; Peisker, M.; Palatnik, J.F.; Tognetti, V.B.; Tschiersch, H.; Hajirezaei, M.R.; Valle, E.M.; Carrillo, N. Transgenic tobacco plants overexpressing chloroplastic ferredoxin-NADP(H) reductase display normal rates of photosynthesis and increased tolerance to oxidative stress (2007), Plant Physiol., 143, 639-649.
[Thomas 2006] Thomas, J.C.; Ughy, B.; Lagoutte, B.; Ajlani, G. A second isoform of the ferredoxin:NADP oxidoreductase generated by an in-frame initiation of translation (2006), Proc. Natl. Acad. Sci. USA, 103, 18368-18373.
[Nascimento 2007] Nascimento, A.S.; Catalano-Dupuy, D.L.; Bernardes, A.; Neto, M.d.e..O.; Santos, M.A.; Ceccarelli, E.A.; Polikarpov, I. Crystal structures of Leptospira interrogans FAD-containing ferredoxin-NADP+ reductase and its complex with NADP+ (2007), BMC Struct. Biol., 7, 69.
[Grzyb 2008] Grzyb, J.; Malec, P.; Rumak, I.; Garstka, M.; Strzalka, K. Two isoforms of ferredoxin:NADP(+) oxidoreductase from wheat leaves: purification and initial biochemical characterization (2008), Photosynth. Res., 96, 99-112.
[Lintala 2007] Lintala, M.; Allahverdiyeva, Y.; Kidron, H.; Piippo, M.; Battchikova, N.; Suorsa, M.; Rintamaeki, E.; Salminen, T.A.; Aro, E.M.; Mulo, P. Structural and functional characterization of ferredoxin-NADP+-oxidoreductase using knock-out mutants of Arabidopsis (2007), Plant J., 49, 1041-1052.
[Peregrina 2009] Peregrina, J.R.; Herguedas, B.; Hermoso, J.A.; Martinez-Julvez, M.; Medina, M. Protein motifs involved in coenzyme interaction and enzymatic efficiency in anabaena ferredoxin-NADP+ reductase (2009), Biochemistry, 48, 3109-3119.
[Crobu 2009] Crobu, D.; Canevari, G.; Milani, M.; Pandini, V.; Vanoni, M.A.; Bolognesi, M.; Zanetti, G.; Aliverti, A. Plasmodium falciparum ferredoxin-NADP+ reductase His286 plays a dual role in NADP(H) binding and catalysis (2009), Biochemistry, 48, 9525-9533.
[Balconi 2009] Balconi, E.; Pennati, A.; Crobu, D.; Pandini, V.; Cerutti, R.; Zanetti, G.; Aliverti, A. The ferredoxin-NADP+ reductase/ferredoxin electron transfer system of Plasmodium falciparum (2009), FEBS J., 276, 3825-3836.
[Yeom 2009a] Yeom, J.; Jeon, C.O.; Madsen, E.L.; Park, W. Ferredoxin-NADP+ reductase from Pseudomonas putida functions as a ferric reductase (2009), J. Bacteriol., 191, 1472-1479.
[Yeom 2009b] Yeom, J.; Jeon, C.O.; Madsen, E.L.; Park, W. In vitro and in vivo interactions of ferredoxin-NADP+ reductases in Pseudomonas putida (2009), J. Biochem., 145, 481-491.
[Morsy 2008] Morsy, F.; Nakajima, M.; Yoshida, T.; Fujiwara, T.; Sakamoto, T.; Wada, K. Subcellular localization of ferredoxin-NADP+ oxidoreductase in phycobilisome retaining oxygenic photosysnthetic organisms (2008), Photosynth. Res., 95, 73-85.
[Lintala 2009] Lintala, M.; Allahverdiyeva, Y.; Kangasjaervi, S.; Lehtimaeki, N.; Keraenen, M.; Rintamaeki, E.; Aro, E.M.; Mulo, P. Comparative analysis of leaf-type ferredoxin-NADP oxidoreductase isoforms in Arabidopsis thaliana (2009), Plant J., 57, 1103-1115.
[Medina 2008] Medina, M.; Abagyan, R.; Gomez-Moreno, C.; Fernandez-Recio, J. Docking analysis of transient complexes: interaction of ferredoxin-NADP+ reductase with ferredoxin and flavodoxin (2008), Proteins, 72, 848-862.
[Mulo 2010] Mulo, P. Chloroplast-targeted ferredoxin-NADP+ oxidoreductase (FNR): Structure, function and location (2010), Biochim. Biophys. Acta, 1807, 927-934.
[Moolna 2010] Moolna, A.; Bowsher, C.G. The physiological importance of photosynthetic ferredoxin NADP+ oxidoreductase (FNR) isoforms in wheat (2010), J. Exp. Bot., 61, 2669-2681.
[Dumit 2010] Dumit, V.I.; Essigke, T.; Cortez, N.; Ullmann, G.M. Mechanistic insights into ferredoxin-NADP(H) reductase catalysis involving the conserved glutamate in the active site (2010), J. Mol. Biol., 397, 814-825.
[Szymanska 2010] Szymanska, R.; Dluzewska, J.; Slesak, I.; Kruk, J. Ferredoxin:NADP+ oxidoreductase bound to cytochrome b6f complex is active in plastoquinone reduction: implications for cyclic electron transport (2010), Physiol. Plant., 141, 289-298.
[Lei 2010] Lei, C.; Rider, S.D.; Wang, C.; Zhang, H.; Tan, X.; Zhu, G. The apicomplexan Cryptosporidium parvum possesses a single mitochondrial-type ferredoxin and ferredoxin:NADP+ reductase system (2010), Protein Sci., 19, 2073-2084.
[Komori 2010b] Komori, H.; Seo, D.; Sakurai, T.; Higuchi, Y. Crystal structure analysis of Bacillus subtilis ferredoxin-NADP+ oxidoreductase and the structural basis for its substrate selectivity (2010), Protein Sci., 19, 2279-2290.
[Benz 2010] Benz, J.P.; Lintala, M.; Soll, J.; Mulo, P.; Boelter, B. A new concept for ferredoxin-NADP(H) oxidoreductase binding to plant thylakoids (2010), Trends Plant Sci., 15, 608-613.
[Takeda 2010] Takeda, K.; Sato, J.; Goto, K.; Fujita, T.; Watanabe, T.; Abo, M.; Yoshimura, E.; Nakagawa, J.; Abe, A.; Kawasaki, S.; Niimura, Y. Escherichia coli ferredoxin-NADP+ reductase and oxygen-insensitive nitroreductase are capable of functioning as ferric reductase and of driving the Fenton reaction (2010), Biometals, 23, 727-737.
[Sato 2011] Sato, J.; Takeda, K.; Nishiyama, R.; Watanabe, T.; Abo, M.; Yoshimura, E.; Nakagawa, J.; Abe, A.; Kawasaki, S.; Niimura, Y. Synechocystis ferredoxin-NADP+ oxidoreductase is capable of functioning as ferric reductase and of driving the Fenton reaction in the absence or presence of free flavin (2011), Biometals, 24, 311-321.
[Yan 2014] Yan, Z.; Nam, Y.W.; Fushinobu, S.; Wakagi, T. Sulfolobus tokodaii ST2133 is characterized as a thioredoxin reductase-like ferredoxin:NADP+ oxidoreductase (2014), Extremophiles, 18, 99-110.
[Musumeci 2011] Musumeci, M.A.; Botti, H.; Buschiazzo, A.; Ceccarelli, E.A. Swapping FAD binding motifs between plastidic and bacterial ferredoxin-NADP(H) reductases (2011), Biochemistry, 50, 2111-2122.
[Teimoori 2012] Teimoori, A.; Ahmadian, S.; Madadkar-Sobhani, A. Biochemical characterization of two recombinant ferredoxin reductases from Alcanivorax borkumensis SK2 (2012), Biotechnol. Appl. Biochem., 59, 457-464.
[Yeom 2012] Yeom, J.; Park, W. Biochemical characterization of ferredoxin-NADP(+) reductase interaction with flavodoxin in Pseudomonas putida (2012), BMB Rep., 45, 476-481.
[Giro 2011] Giro, M.; Ceccoli, R.D.; Poli, H.O.; Carrillo, N.; Lodeyro, A.F. An in vivo system involving co-expression of cyanobacterial flavodoxin and ferredoxin-NADP(+) reductase confers increased tolerance to oxidative stress in plants (2011), FEBS open bio, 1, 7-13.
[Omairi-Nasser 2011] Omairi-Nasser, A.; de Gracia, A.G.; Ajlani, G. A larger transcript is required for the synthesis of the smaller isoform of ferredoxin:NADP oxidoreductase (2011), Mol. Microbiol., 81, 1178-1189.
[Higuchi-Takeuchi 2011] Higuchi-Takeuchi, M.; Ichikawa, T.; Kondou, Y.; Matsui, K.; Hasegawa, Y.; Kawashima, M.; Sonoike, K.; Mori, M.; Hirochika, H.; Matsui, M. Functional analysis of two isoforms of leaf-type ferredoxin-NADP(+)-oxidoreductase in rice using the heterologous expression system of Arabidopsis (2011), Plant Physiol., 157, 96-108.
[Catalano-Dupuy 2011] Catalano-Dupuy, D.L.; Musumeci, M.A.; Lopez-Rivero, A.; Ceccarelli, E.A. A highly stable plastidic-type ferredoxin-NADP(H) reductase in the pathogenic bacterium Leptospira interrogans (2011), PLoS ONE, 6, e26736.
[Tondo 2011] Tondo, M.L.; Musumeci, M.A.; Delprato, M.L.; Ceccarelli, E.A.; Orellano, E.G. Structural-functional characterization and physiological significance of ferredoxin-NADP reductase from Xanthomonas axonopodis pv. citri (2011), PLoS ONE, 6, e27124.
[Yacoby 2011] Yacoby, I.; Pochekailov, S.; Toporik, H.; Ghirardi, M.L.; King, P.W.; Zhang, S. Photosynthetic electron partitioning between [FeFe]-hydrogenase and ferredoxin:NADP+-oxidoreductase (FNR) enzymes in vitro (2011), Proc. Natl. Acad. Sci. USA, 108, 9396-9401.
[Bortolotti 2009] Bortolotti, A.; Perez-Dorado, I.; Goni, G.; Medina, M.; Hermoso, J.A.; Carrillo, N.; Cortez, N. Coenzyme binding and hydride transfer in Rhodobacter capsulatus ferredoxin/flavodoxin NADP(H) oxidoreductase (2009), Biochim. Biophys. Acta, 1794, 199-210.
[Bortolotti 2014] Bortolotti, A.; Sanchez-Azqueta, A.; Maya, C.M.; Velazquez-Campoy, A.; Hermoso, J.A.; Medina, M.; Cortez, N. The C-terminal extension of bacterial flavodoxin-reductases: involvement in the hydride transfer mechanism from the coenzyme (2014), Biochim. Biophys. Acta, 1837, 33-43.
[Saen-Oon 2015] Saen-Oon, S.; Cabeza De Vaca, I.; Masone, D.; Medina, M.; Guallar, V. A theoretical multiscale treatment of protein-protein electron transfer: The ferredoxin/ferredoxin-NADP+ reductase and flavodoxin/ferredoxin-NADP+ reductase systems (2015), Biochim. Biophys. Acta, 1847, 1530-1538.
[Medina 1992] Medina, M.; Gomez-Moreno, C.; Tollin, G. Effects of chemical modification of Anabaena flavodoxin and ferredoxin-NADP+ reductase on the kinetics of interprotein electron transfer reactions (1992), Eur. J. Biochem., 210, 577-583.
[Bianchi 1995] Bianchi, V.; Haggard-Ljungquist, E.; Pontis, E.; Reichard, P. Interruption of the ferredoxin (flavodoxin) NADP+ oxidoreductase gene of Escherichia coli does not affect anaerobic growth but increases sensitivity to paraquat (1995), J. Bacteriol., 177, 4528-4531.
[Krapp 2002] Krapp, A.R.; Rodriguez, R.E.; Poli, H.O.; Paladini, D.H.; Palatnik, J.F.; Carrillo, N. The flavoenzyme ferredoxin (flavodoxin)-NADP(H) reductase modulates NADP(H) homeostasis during the soxRS response of Escherichia coli (2002), J. Bacteriol., 184, 1474-1480.
[Seo 2015a] Seo, D.; Naito, H.; Nishimura, E.; Sakurai, T. Replacement of Tyr50 stacked on the si-face of the isoalloxazine ring of the flavin adenine dinucleotide prosthetic group modulates Bacillus subtilis ferredoxin-NADP+ oxidoreductase activity toward NADPH (2015), Photosynth. Res., 125, 321-328.
[Valle 2015] Valle, L.; Abatedaga, I.; Vieyra, F.E.; Bortolotti, A.; Cortez, N.; Borsarelli, C.D. Enhancement of photophysical and photosensitizing properties of flavin adenine dinucleotide by mutagenesis of the C-terminal extension of a bacterial flavodoxin reductase (2015), Chemphyschem, 16, 872-883 .
[Demmer 2015] Demmer, J.K.; Huang, H.; Wang, S.; Demmer, U.; Thauer, R.K.; Ermler, U. Insights into flavin-based electron bifurcation via the NADH-dependent reduced ferredoxin NADP oxidoreductase structure (2015), J. Biol. Chem., 290, 21985-21995 .
[Seo 2015b] Seo, D.; Naito, H.; Nishimura, E.; Sakurai, T. Replacement of Tyr50 stacked on the si-face of the isoalloxazine ring of the flavin adenine dinucleotide prosthetic group modulates Bacillus subtilis ferredoxin-NADP+ oxidoreductase activity toward NADPH (2015), Photosynth. Res., 125, 321-328 .
[Seo 2016] Seo, D.; Kitashima, M.; Sakurai, T.; Inoue, K. Kinetics of NADP+/NADPH reduction-oxidation catalyzed by the ferredoxin-NAD(P)+ reductase from the green sulfur bacterium Chlorobaculum tepidum (2016), Photosynth. Res., 130, 479-489 .
[Shinohara 2017] Shinohara, F.; Kurisu, G.; Hanke, G.; Bowsher, C.; Hase, T.; Kimata-Ariga, Y. Structural basis for the isotype-specific interactions of ferredoxin and ferredoxin NADP+ oxidoreductase an evolutionary switch between photosynthetic and heterotrophic assimilation (2017), Photosynth. Res., 134, 281-289 .
[Soldano 2014] Soldano, A.; Yao, H.; Rivera, M.; Ceccarelli, E.A.; Catalano-Dupuy, D.L. Heme-iron utilization by Leptospira interrogans requires a heme oxygenase and a plastidic-type ferredoxin-NADP+ reductase (2014), Biochim. Biophys. Acta, 1840, 3208-3217 .
[Yan 2015] Yan, R.; Adinolfi, S.; Pastore, A. Ferredoxin, in conjunction with NADPH and ferredoxin-NADP reductase, transfers electrons to the IscS/IscU complex to promote iron-sulfur cluster assembly (2015), Biochim. Biophys. Acta, 1854, 1113-1117 .
[Grzyb 2018] Grzyb, J.; Gieczewska, K.; Labuz, J.; Sztatelman, O. Detailed characterization of Synechocystis PCC 6803 ferredoxin NADP+ oxidoreductase interaction with model membranes (2018), Biochim. Biophys. Acta, 1860, 281-291 .
[Alcantara-Sanchez 2017] Alcantara-Sanchez, F.; Leyva-Castillo, L.E.; Chagolla-Lopez, A.; Gonzalez de la Vara, L.; Gomez-Lojero, C. Distribution of isoforms of ferredoxin-NADP+ reductase (FNR) in cyanobacteria in two growth conditions (2017), Int. J. Biochem. Cell Biol., 85, 123-134 .
[Holden 2014] Holden, J.K.; Lim, N.; Poulos, T.L. Identification of redox partners and development of a novel chimeric bacterial nitric oxide synthase for structure activity analyses (2014), J. Biol. Chem., 289, 29437-29445 .
[Nguyen 2017] Nguyen, D.M.N.; Schut, G.J.; Zadvornyy, O.A.; Tokmina-Lukaszewska, M.; Poudel, S.; Lipscomb, G.L.; Adams, L.A.; Dinsmore, J.T.; Nixon, W.J.; Boyd, E.S.; Bothner, B.; Peters, J.W.; Adams, M.W.W. Two functionally distinct NADP+-dependent ferredoxin oxidoreductases maintain the primary redox balance of Pyrococcus furiosus (2017), J. Biol. Chem., 292, 14603-14616 .
[Mulo 2017] Mulo, P.; Medina, M. Interaction and electron transfer between ferredoxin-NADP+ oxidoreductase and its partners structural, functional, and physiological implications (2017), Photosynth. Res., 134, 265-280 .
[Koskela 2018] Koskela, M.M.; Dahlstroem, K.M.; Goni, G.; Lehtimaeki, N.; Nurmi, M.; Velazquez-Campoy, A.; Hanke, G.; Boelter, B.; Salminen, T.A.; Medina, M.; Mulo, P. Arabidopsis FNRL protein is an NADPH-dependent chloroplast oxidoreductase resembling bacterial ferredoxin-NADP+ reductases (2018), Physiol. Plant., 162, 177-190 .
[Terauchi 2009] Terauchi, A.M.; Lu, S.-F.; Zaffagnini, M.; Tappa, S.; Hirasawa, M.; Tripathy, J.N.; Knaff, D.B.; Farmer, P.J.; Lemaire, S.D.; Hase, T.; Merchant, S.S. Pattern of expression and substrate specificity of chloroplast ferredoxins from Chlamydomonas reinhardtii (2009), J. Biol. Chem., 284, 25867-25878 .
[Ittarat 2021] Ittarat, W.; Sato, T.; Kitashima, M.; Sakurai, H.; Inoue, K.; Seo, D. Rubredoxin from the green sulfur bacterium Chlorobaculum tepidum donates a redox equivalent to the flavodiiron protein in an NAD(P)H dependent manner via ferredoxin-NAD(P)+ oxidoreductase (2021), Arch. Microbiol., 203, 799-808 .
[Nemeikaite-Ceniene 2020] Nemeikaite-Ceniene, A.; Sarlauskas, J.; Miseviciene, L.; Maroziene, A.; Jonusiene, V.; Lesanavicius, M.; Cenas, N. Aerobic cytotoxicity of aromatic N-oxides the role of NAD(P)H quinone oxidoreductase (NQO1) (2020), Int. J. Mol. Sci., 21, 8754 .
[Grabsztunowicz 2021] Grabsztunowicz, M.; Rantala, M.; Ivanauskaite, A.; Blomster, T.; Koskela, M.M.; Vuorinen, K.; Tyystjaervi, E.; Burow, M.; Overmyer, K.; Maehoenen, A.P.; Mulo, P. Root-type ferredoxin-NADP+ oxidoreductase isoforms in Arabidopsis thaliana expression patterns, location and stress responses (2021), Plant Cell Environ., 44, 548-558.